Candidate Homo sapiens genes, from OCR of the figure and alias matching: CXCL2, CXCL1, TAB1, JUN, EGFR
Candidate Mus musculus genes, from OCR of the figure and alias matching: ras, Cxcl2, Cxcl1, Tab1, Jun, Egfr

Caption: Interaction between MAPK and nuclear factor-κB signaling. In each cellular system, different connections are established that determine the biological response of the tumor.
Paper: MAPK Signaling Pathway in Oral Squamous Cell Carcinoma: Biological Function and Targeted Therapy. Yuxi Cheng, et al. Cancers (Basel). 2022 Oct;14(19):4625. PMC9563402, F2
Pathway figure: MAPK Signaling Pathway in Oral Squamous Cell Carcinoma: Biological Function and Targeted Therapy
